Reactions of EC class 1.14.14 outside named pathways (BKMS-react) (part 1 of 5)

- nitric-oxide synthase (flavodoxin) (EC 1.14.14.47): 2 L-arginine + 3 reduced flavodoxin + 4 O2 = 2 L-citrulline + 2 nitric oxide + 3 oxidized flavodoxin + 4 H2O
   note: natural substrates, generic
   ids: MetaCyc RXN-13568; BRENDA BR40515
- 4-hydroxyphenylacetate 3-monooxygenase (EC 1.14.14.9): reduced riboflavin + NAD+ = riboflavin + NADH + H+
   note: natural substrates
   ids: MetaCyc RXN-12445_WOP; SABIO-RK 7291; BRENDA BR49752_WOP
- pimeloyl-[acyl-carrier protein] synthase (EC 1.14.14.46): a 7-oxoheptanoyl-[acyl-carrier protein] + oxidized flavodoxin + H2O = a pimeloyl-[acyl-carrier protein] + reduced flavodoxin + H+
   note: natural substrates, generic, protein
   ids: MetaCyc RXN-13837; BRENDA BR50377
- (3S)-3-amino-3-(3-chloro-4-hydroxyphenyl)propanoyl-[peptidyl-carrier protein SgcC2] monooxygenase (EC 1.14.14.15): (3S)-3-amino-3-(3-chloro-4-hydroxyphenyl)propanoyl-[peptidyl-carrier protein SgcC2] + FADH2 + O2 = (3S)-3-amino-3-(3-chloro-4,5-dihydroxyphenyl)propanoyl-[peptidyl-carrier protein SgcC2] + FAD + H2O
   note: natural substrates
   ids: MetaCyc RXN-15398; BRENDA BR50846
- phenol 2-monooxygenase (FADH2) (EC 1.14.14.20): phenol + FADH2 + O2 = catechol + FAD + H2O
   note: natural substrates
   ids: MetaCyc RXN-17504; BRENDA BR51578
- dibenzothiophene monooxygenase (EC 1.14.14.21): dibenzothiophene + 2 FMNH2 + 2 O2 = dibenzothiophene-5,5-dioxide + 2 FMN + 2 H2O
   note: natural substrates
   ids: MetaCyc RXN-17496; BRENDA BR51579
- long-chain alkane monooxygenase (EC 1.14.14.28): a long-chain alkane + FMNH2 + O2 = a long-chain primary alcohol + FMN + H2O
   note: natural substrates, generic
   ids: MetaCyc RXN-17333; BRENDA BR51701
- isobutylamine N-monooxygenase (EC 1.14.14.30): 2-methylpropan-1-amine + FADH2 + O2 = N-(2-methylpropyl)hydroxylamine + FAD + H2O
   note: natural substrates
   ids: MetaCyc RXN-13669; BRENDA BR51743
- isobutylamine N-monooxygenase (EC 1.14.14.30): 2-methylpropan-1-amine + FMNH2 + O2 = N-(2-methylpropyl)hydroxylamine + FMN + H2O
   note: natural substrates
   ids: MetaCyc RXN-18743; BRENDA BR51744
- ethylenediaminetetraacetate monooxygenase (EC 1.14.14.33): ethylenediaminetetraacetate + 2 FMNH2 + 2 O2 = ethylenediamine-N,N'-diacetate + 2 glyoxylate + 2 FMN + 2 H2O
   note: natural substrates
   ids: MetaCyc RXN-17509; BRENDA BR51810
- nitrilotriacetate monooxygenase (EC 1.14.14.10); ethylenediaminetetraacetate monooxygenase (EC 1.14.14.33): ethylenediaminetetraacetate + FMNH2 + O2 = ethylenediaminetriacetate + glyoxylate + FMN + H2O
   note: natural substrates
   ids: MetaCyc RXN-17507; BRENDA BR51811
- ethylenediaminetetraacetate monooxygenase (EC 1.14.14.33): ethylenediaminetriacetate + FMNH2 + O2 = ethylenediamine-N,N'-diacetate + glyoxylate + FMN + H2O
   note: natural substrates
   ids: MetaCyc RXN-17508; BRENDA BR51812
- homomethionine N-monooxygenase (EC 1.14.14.42): L-N,N-Dihydroxypolyhomomethionine <=> omega-(Methylthio)-(E)-alkanal oxime + CO2 + H2O
   note: natural substrates, generic, polymer
   ids: MetaCyc RXN-13016,RXN-18174; BRENDA BR52628
- dibenzothiophene sulfone monooxygenase (EC 1.14.14.22): FMN-N5-oxide + NADH = FMN + H2O + NAD+ + H+
   note: Flavin-N5-oxide reacts readily with NADH to give oxidized flavin |CITS: [28784589]|.; natural substrates
   ids: MetaCyc RXN-20706; BRENDA BR52986
- alkanesulfonate monooxygenase (EC 1.14.14.5): butanesulfonic acid + FMNH2 + O2 = butanal + FMN + sulfite + H2O
   note: natural substrates
   ids: MetaCyc RXN0-6973; BRENDA BS288247
- (R)-limonene 6-monooxygenase (EC 1.14.14.53): (-)-limonene + NADPH + H+ + O2 = (-)-cis-carveol + NADP+ + H2O
   note: natural substrates
   ids: MetaCyc RXN-9465; BRENDA BS355939
- 4-hydroxyphenylacetate 3-monooxygenase (EC 1.14.14.9): 4-fluorophenol + NADH + H+ + O2 = 1,2-dihydroxy-4-fluorobenzene + NAD+ + H2O
   note: natural substrates
   ids: MetaCyc RXN-18391; BRENDA BS375878
- methanesulfonate monooxygenase (FMNH2) (EC 1.14.14.34); alkanesulfonate monooxygenase (EC 1.14.14.5): isethionate + FMNH2 + O2 = hydroxyacetaldehyde + FMN + sulfite + H2O
   note: The enzyme from Escherichia coli catalyses the desulfonation of a wide range of aliphatic sulfonates (unsubstituted C1- to C14-sulfonates as well as substituted C2-sulfonates). Does not desulfonate taurine (2-aminoethanesulfonate) or aromatic sulfonates. Does not use FMN as a bound cofactor. Instead, it uses reduced FMN (i.e., FMNH2) as a substrate. FMNH2 is provided by |FRAME: G6479 SsuE|, the associated FMN reductase (|FRAME: RXN-12444 "EC 1.5.1.38"|).; natural substrates
   ids: MetaCyc RXN-13418; BRENDA BS437620
- methanesulfonate monooxygenase (FMNH2) (EC 1.14.14.34); alkanesulfonate monooxygenase (EC 1.14.14.5): morpholinepropanesulfonic acid + FMNH2 + O2 = 3-(morpholin-4-yl)propanal + FMN + sulfite + H2O
   note: natural substrates
   ids: MetaCyc RXN-15341; BRENDA BS437714
- quinine 3-monooxygenase (EC 1.14.14.55): quinine + [reduced NADPH-hemoprotein reductase] + O2 = 3-hydroxyquinine + [oxidized NADPH-hemoprotein reductase] + H2O
   note: natural substrates, generic, protein
   ids: KEGG R05727; BRENDA BR29143
- sterol 14alpha-demethylase (EC 1.14.14.154): a 14alpha-methylsteroid + 3 [reduced NADPH-hemoprotein reductase] + 3 O2 = a DELTA14-steroid + formate + 3 [oxidized NADPH-hemoprotein reductase] + 4 H2O
   note: natural substrates, generic, protein
   ids: BRENDA BR29146
- unspecific monooxygenase (EC 1.14.14.1): RH + [reduced NADPH-hemoprotein reductase] + O2 = ROH + [oxidized NADPH-hemoprotein reductase] + H2O
   note: general reaction; natural substrates, generic, protein
   ids: KEGG R04122; BRENDA BR36767
- linalool 8-monooxygenase (EC 1.14.14.84): linalool + 2 [reduced NADPH-hemoprotein reductase] + 2 O2 = (6E)-8-oxolinalool + 2 [oxidized NADPH-hemoprotein reductase] + 3 H2O
   note: natural substrates, generic, protein
   ids: BRENDA BR36768
- flavonoid 3'-monooxygenase (EC 1.14.14.82): a flavonoid + [reduced NADPH-hemoprotein reductase] + O2 = a 3'-hydroxyflavonoid + [oxidized NADPH-hemoprotein reductase] + H2O
   note: natural substrates, generic, protein
   ids: KEGG R03615; BRENDA BR40432
- flavanoid 3',5'-hydroxylase (EC 1.14.14.81): a flavanone + [reduced NADPH-hemoprotein reductase] + O2 = a 3'-hydroxyflavanone + [oxidized NADPH-hemoprotein reductase] + H2O
   note: the first step of two-step reaction (see R10069, R07369+R07370); natural substrates, generic, protein
   ids: KEGG R07369; BRENDA BR48495
- flavanoid 3',5'-hydroxylase (EC 1.14.14.81): a 3'-hydroxyflavanone + [reduced NADPH-hemoprotein reductase] + O2 = a 3',5'-dihydroxyflavanone + [oxidized NADPH-hemoprotein reductase] + H2O
   note: the second step of two-step reaction (see R10069, R07369+R07370); natural substrates, generic, protein
   ids: KEGG R07370; BRENDA BR48496
- taurochenodeoxycholate 6alpha-hydroxylase (EC 1.14.14.57): taurochenodeoxycholate + [reduced NADPH-hemoprotein reductase] + O2 = taurohyocholate + [oxidized NADPH-hemoprotein reductase] + H2O
   note: natural substrates, generic, protein
   ids: KEGG R07205; BRENDA BR48565
- taurochenodeoxycholate 6alpha-hydroxylase (EC 1.14.14.57): lithocholate + [reduced NADPH-hemoprotein reductase] + O2 = hyodeoxycholate + [oxidized NADPH-hemoprotein reductase] + H2O
   note: natural substrates, generic, protein
   ids: KEGG R07206; BRENDA BR48566
- lithocholate 6beta-hydroxylase (EC 1.14.14.138): lithocholate + [reduced NADPH-hemoprotein reductase] + O2 = 6beta-hydroxylithocholate + [oxidized NADPH-hemoprotein reductase] + H2O
   note: natural substrates, generic, protein
   ids: KEGG R07203; BRENDA BR48569
- isoflavone 2'-hydroxylase (EC 1.14.14.90): an isoflavone + [reduced NADPH-hemoprotein reductase] + O2 = a 2'-hydroxyisoflavone + [oxidized NADPH-hemoprotein reductase] + H2O
   note: natural substrates, generic, protein
   ids: KEGG R07371; BRENDA BR48603
- 8-dimethylallylnaringenin 2'-hydroxylase (EC 1.14.14.142): sophoraflavanone B + [reduced NADPH-hemoprotein reductase] + O2 = leachianone G + [oxidized NADPH-hemoprotein reductase] + H2O
   note: natural substrates, generic, protein
   ids: KEGG R08922; BRENDA BR48847
- abieta-7,13-dien-18-ol hydroxylase (EC 1.14.14.145): abieta-7,13-dien-18-ol + 2 [reduced NADPH-hemoprotein reductase] + 2 O2 = abieta-7,13-dien-18-oate + 2 [oxidized NADPH-hemoprotein reductase] + 3 H2O
   note: natural substrates, generic, protein
   ids: BRENDA BR49045
- angelicin synthase (EC 1.14.14.148): (+)-columbianetin + [reduced NADPH-hemoprotein reductase] + O2 = angelicin + [oxidized NADPH-hemoprotein reductase] + acetone + 2 H2O
   note: natural substrates, generic, protein
   ids: BRENDA BR49215
- isoleucine N-monooxygenase (EC 1.14.14.39): L-isoleucine + 2 [reduced NADPH-hemoprotein reductase] + 2 O2 = (1E,2S)-2-methylbutanal oxime + 2 [oxidized NADPH-hemoprotein reductase] + CO2 + 3 H2O
   note: natural substrates, generic, protein
   ids: BRENDA BR49376
- valine N-monooxygenase (EC 1.14.14.38); isoleucine N-monooxygenase (EC 1.14.14.39): L-isoleucine + [reduced NADPH-hemoprotein reductase] + O2 = N-hydroxy-L-isoleucine + [oxidized NADPH-hemoprotein reductase] + H2O
   note: natural substrates, generic, protein
   ids: BRENDA BR49377
- valine N-monooxygenase (EC 1.14.14.38); isoleucine N-monooxygenase (EC 1.14.14.39): N-hydroxy-L-isoleucine + [reduced NADPH-hemoprotein reductase] + O2 = N,N-dihydroxy-L-isoleucine + [oxidized NADPH-hemoprotein reductase] + H2O
   note: natural substrates, generic, protein
   ids: BRENDA BR49378
- valine N-monooxygenase (EC 1.14.14.38); isoleucine N-monooxygenase (EC 1.14.14.39): L-valine + [reduced NADPH-hemoprotein reductase] + O2 = N-hydroxy-L-valine + [oxidized NADPH-hemoprotein reductase] + H2O
   note: natural substrates, generic, protein
   ids: BRENDA BR49381
- valine N-monooxygenase (EC 1.14.14.38); isoleucine N-monooxygenase (EC 1.14.14.39): N-hydroxy-L-valine + [reduced NADPH-hemoprotein reductase] + O2 = N,N-dihydroxy-L-valine + [oxidized NADPH-hemoprotein reductase] + H2O
   note: natural substrates, generic, protein
   ids: BRENDA BR49382
- 5-epiaristolochene 1,3-dihydroxylase (EC 1.14.14.149): 5-epiaristolochene + 2 [reduced NADPH-hemoprotein reductase] + 2 O2 = capsidiol + 2 [oxidized NADPH-hemoprotein reductase] + 2 H2O
   note: natural substrates, generic, protein
   ids: BRENDA BR49418
- costunolide synthase (EC 1.14.14.150): germacra-1(10),4,11(13)-trien-12-oate + [reduced NADPH-hemoprotein reductase] + O2 = (+)-costunolide + [oxidized NADPH-hemoprotein reductase] + 2 H2O
   note: natural substrates, generic, protein
   ids: BRENDA BR49419
- premnaspirodiene oxygenase (EC 1.14.14.151): (-)-vetispiradiene + [reduced NADPH-hemoprotein reductase] + O2 = solavetivol + [oxidized NADPH-hemoprotein reductase] + H2O
   note: natural substrates, generic, protein
   ids: BRENDA BR49420
- premnaspirodiene oxygenase (EC 1.14.14.151): solavetivol + [reduced NADPH-hemoprotein reductase] + O2 = solavetivone + [oxidized NADPH-hemoprotein reductase] + 2 H2O
   note: natural substrates, generic, protein
   ids: BRENDA BR49421
- germacrene A hydroxylase (EC 1.14.14.95): (+)-germacrene A + 3 [reduced NADPH-hemoprotein reductase] + 3 O2 = germacra-1(10),4,11(13)-trien-12-oate + 3 [oxidized NADPH-hemoprotein reductase] + 4 H2O
   note: natural substrates, generic, protein
   ids: BRENDA BR49588
- phenylalanine N-monooxygenase (EC 1.14.14.40): L-phenylalanine + 2 [reduced NADPH-hemoprotein reductase] + 2 O2 = (E)-phenylacetaldoxime + 2 [oxidized NADPH-hemoprotein reductase] + CO2 + 3 H2O
   note: natural substrates, generic, protein
   ids: BRENDA BR49589
- phenylalanine N-monooxygenase (EC 1.14.14.40): L-phenylalanine + [reduced NADPH-hemoprotein reductase] + O2 = N-hydroxy-L-phenylalanine + [oxidized NADPH-hemoprotein reductase] + H2O
   note: natural substrates, generic, protein
   ids: BRENDA BR49590
- phenylalanine N-monooxygenase (EC 1.14.14.40): N-hydroxy-L-phenylalanine + [reduced NADPH-hemoprotein reductase] + O2 = N,N-dihydroxy-L-phenylalanine + [oxidized NADPH-hemoprotein reductase] + H2O
   note: natural substrates, generic, protein
   ids: BRENDA BR49591
- tryptophan N-monooxygenase (EC 1.14.14.156): L-tryptophan + [reduced NADPH-hemoprotein reductase] + O2 = N-hydroxy-L-tryptophan + [oxidized NADPH-hemoprotein reductase] + H2O
   note: natural substrates, generic, protein
   ids: BRENDA BR49594
- tryptophan N-monooxygenase (EC 1.14.14.156): N-hydroxy-L-tryptophan + [reduced NADPH-hemoprotein reductase] + O2 = N,N-dihydroxy-L-tryptophan + [oxidized NADPH-hemoprotein reductase] + H2O
   note: natural substrates, generic, protein
   ids: BRENDA BR49595
- beta-amyrin 24-hydroxylase (EC 1.14.14.134): beta-amyrin + [reduced NADPH-hemoprotein reductase] + O2 = 24-hydroxy-beta-amyrin + [oxidized NADPH-hemoprotein reductase] + H2O
   note: natural substrates, generic, protein
   ids: BRENDA BR49606
- beta-amyrin 24-hydroxylase (EC 1.14.14.134): sophoradiol + [reduced NADPH-hemoprotein reductase] + O2 = 24-hydroxysophoradiol + [oxidized NADPH-hemoprotein reductase] + H2O
   note: natural substrates, generic, protein
   ids: BRENDA BR49607
- beta-amyrin 11-oxidase (EC 1.14.14.152): beta-amyrin + 2 [reduced NADPH-hemoprotein reductase] + 2 O2 = 11-oxo-beta-amyrin + 2 [oxidized NADPH-hemoprotein reductase] + 3 H2O
   note: natural substrates, generic, protein
   ids: BRENDA BR49822
- beta-amyrin 11-oxidase (EC 1.14.14.152): beta-amyrin + [reduced NADPH-hemoprotein reductase] + O2 = 11alpha-hydroxy-beta-amyrin + [oxidized NADPH-hemoprotein reductase] + H2O
   note: natural substrates, generic, protein
   ids: BRENDA BR49823
- beta-amyrin 11-oxidase (EC 1.14.14.152): 11alpha-hydroxy-beta-amyrin + [reduced NADPH-hemoprotein reductase] + O2 = 11-oxo-beta-amyrin + [oxidized NADPH-hemoprotein reductase] + 2 H2O
   note: natural substrates, generic, protein
   ids: BRENDA BR49824
- abieta-7,13-dien-18-ol hydroxylase (EC 1.14.14.145): abieta-7,13-dien-18-ol + [reduced NADPH-hemoprotein reductase] + O2 = abieta-7,13-dien-18,18-diol + [oxidized NADPH-hemoprotein reductase] + H2O
   note: natural substrates, generic, protein
   ids: BRENDA BR49967
- ent-isokaurene C2/C3-hydroxylase (EC 1.14.14.76): ent-isokaurene + 2 O2 + 2 [reduced NADPH-hemoprotein reductase] = ent-isokaurene-2beta,3beta-diol + [oxidized NADPH-hemoprotein reductase] + 2 H2O
   note: natural substrates, generic, protein
   ids: BRENDA BR49975
- 9beta-pimara-7,15-diene oxidase (EC 1.14.14.111): 9beta-pimara-7,15-diene + 3 O2 + 3 [reduced NADPH-hemoprotein reductase] = 9beta-pimara-7,15-dien-19-oate + 3 [oxidized NADPH-hemoprotein reductase] + 4 H2O
   note: natural substrates, generic, protein
   ids: BRENDA BR49976
- 9beta-pimara-7,15-diene oxidase (EC 1.14.14.111): 9beta-pimara-7,15-diene + O2 + [reduced NADPH-hemoprotein reductase] = 9beta-pimara-7,15-dien-19-ol + [oxidized NADPH-hemoprotein reductase] + H2O
   note: natural substrates, generic, protein
   ids: BRENDA BR49977
- 9beta-pimara-7,15-diene oxidase (EC 1.14.14.111): 9beta-pimara-7,15-dien-19-ol + O2 + [reduced NADPH-hemoprotein reductase] = 9beta-pimara-7,15-dien-19-al + [oxidized NADPH-hemoprotein reductase] + 2 H2O
   note: natural substrates, generic, protein
   ids: BRENDA BR49978
- 9beta-pimara-7,15-diene oxidase (EC 1.14.14.111): 9beta-pimara-7,15-dien-19-al + O2 + [reduced NADPH-hemoprotein reductase] = 9beta-pimara-7,15-dien-19-oate + [oxidized NADPH-hemoprotein reductase] + H2O
   note: natural substrates, generic, protein
   ids: BRENDA BR49979
- ent-cassa-12,15-diene 11-hydroxylase (EC 1.14.14.112): ent-cassa-12,15-diene + O2 + [reduced NADPH-hemoprotein reductase] = ent-11beta-hydroxycassa-12,15-diene + [oxidized NADPH-hemoprotein reductase] + H2O
   note: natural substrates
   ids: SABIO-RK 16184; BRENDA BR49980
- alpha-humulene 10-hydroxylase (EC 1.14.14.113): alpha-humulene + O2 + [reduced NADPH-hemoprotein reductase] = 10-hydroxy-alpha-humulene + [oxidized NADPH-hemoprotein reductase] + H2O
   note: natural substrates, generic, protein
   ids: BRENDA BR50023
- linalool 8-monooxygenase (EC 1.14.14.84): linalool + [reduced NADPH-hemoprotein reductase] + O2 = (6E)-8-hydroxylinalool + [oxidized NADPH-hemoprotein reductase] + H2O
   note: the first step of two-step reaction (see R09925, R04366+R09924); natural substrates, generic, protein
   ids: KEGG R04366; BRENDA BR50024
- linalool 8-monooxygenase (EC 1.14.14.84): (6E)-8-hydroxylinalool + [reduced NADPH-hemoprotein reductase] + O2 = (6E)-8-oxolinalool + [oxidized NADPH-hemoprotein reductase] + 2 H2O
   note: natural substrates, generic, protein
   ids: BRENDA BR50025
- 1,8-cineole 2-endo-monooxygenase (EC 1.14.14.133); 1,8-cineole 2-exo-monooxygenase (EC 1.14.14.56): 1,8-cineole + [reduced NADPH-hemoprotein reductase] + O2 = 2-exo-hydroxy-1,8-cineole + [oxidized NADPH-hemoprotein reductase] + H2O
   note: natural substrates, generic, protein
   ids: BRENDA BR50103,BS418195
- amorpha-4,11-diene 12-monooxygenase (EC 1.14.14.114): amorpha-4,11-diene + 3 O2 + 3 [reduced NADPH-hemoprotein reductase] = artemisinate + 3 [oxidized NADPH-hemoprotein reductase] + 4 H2O
   note: natural substrates, generic, protein
   ids: BRENDA BR50104
- ent-kaurenoic acid monooxygenase (EC 1.14.14.107): ent-kaur-16-en-19-oate + 3 [reduced NADPH-hemoprotein reductase] + 3 O2 = gibberellin A12 + 3 [oxidized NADPH-hemoprotein reductase] + 4 H2O
   note: natural substrates, generic, protein
   ids: BRENDA BR50357
- pimeloyl-[acyl-carrier protein] synthase (EC 1.14.14.46): a long-chain acyl-[acyl-carrier protein] + 2 reduced flavodoxin + 3 O2 = pimeloyl-[acyl-carrier protein] + an n-alkanal + 2 oxidized flavodoxin + 3 H2O
   note: natural substrates, generic, protein
   ids: BRENDA BR50373
- 11-oxo-beta-amyrin 30-oxidase (EC 1.14.14.115): 11-oxo-beta-amyrin + 3 O2 + 3 [reduced NADPH-hemoprotein reductase] = glycyrrhetinate + 3 [oxidized NADPH-hemoprotein reductase] + 4 H2O
   note: natural substrates, generic, protein
   ids: BRENDA BR50517
- 11-oxo-beta-amyrin 30-oxidase (EC 1.14.14.115): 11-oxo-beta-amyrin + O2 + [reduced NADPH-hemoprotein reductase] = 30-hydroxy-11-oxo-beta-amyrin + [oxidized NADPH-hemoprotein reductase] + H2O
   note: natural substrates, generic, protein
   ids: BRENDA BR50518
- 11-oxo-beta-amyrin 30-oxidase (EC 1.14.14.115): 30-hydroxy-11-oxo-beta-amyrin + O2 + [reduced NADPH-hemoprotein reductase] = glycyrrhetaldehyde + [oxidized NADPH-hemoprotein reductase] + 2 H2O
   note: natural substrates, generic, protein
   ids: BRENDA BR50519
- 11-oxo-beta-amyrin 30-oxidase (EC 1.14.14.115): glycyrrhetaldehyde + O2 + [reduced NADPH-hemoprotein reductase] = glycyrrhetinate + [oxidized NADPH-hemoprotein reductase] + H2O
   note: natural substrates, generic, protein
   ids: BRENDA BR50520
- aromatase (EC 1.14.14.14): testosterone + 3 O2 + 3 [reduced NADPH-hemoprotein reductase] = 17beta-estradiol + formate + 4 H2O + 3 [oxidized NADPH-hemoprotein reductase]
   note: natural substrates, generic, protein
   ids: BRENDA BR50742
- aromatase (EC 1.14.14.14): androst-4-ene-3,17-dione + 3 O2 + 3 [reduced NADPH-hemoprotein reductase] = estrone + formate + 4 H2O + 3 [oxidized NADPH-hemoprotein reductase]
   note: natural substrates, generic, protein
   ids: BRENDA BR50746
- ferruginol synthase (EC 1.14.14.175): abieta-8,11,13-triene + [reduced NADPH-hemoprotein reductase] + O2 = ferruginol + [oxidized NADPH-hemoprotein reductase] + H2O
   note: natural substrates, generic, protein
   ids: BRENDA BR51028,BS454240
- phylloquinone omega-hydroxylase (EC 1.14.14.78): phylloquinone + [reduced NADPH-hemoprotein reductase] + O2 = omega-hydroxyphylloquinone + [oxidized NADPH-hemoprotein reductase] + H2O
   note: natural substrates, generic, protein
   ids: BRENDA BR51032
- dihydromonacolin L hydroxylase (EC 1.14.14.124): dihydromonacolin L acid + O2 + [reduced NADPH-hemoprotein reductase] = monacolin L acid + [oxidized NADPH-hemoprotein reductase] + 2 H2O
   note: natural substrates, generic, protein
   ids: BRENDA BR51072
- dihydromonacolin L hydroxylase (EC 1.14.14.124): dihydromonacolin L acid + O2 + [reduced NADPH-hemoprotein reductase] = 3alpha-hydroxy-3,5-dihydromonacolin L acid + [oxidized NADPH-hemoprotein reductase] + H2O
   note: natural substrates, generic, protein
   ids: BRENDA BR51073
- monacolin L hydroxylase (EC 1.14.14.125): monacolin L acid + O2 + [reduced NADPH-hemoprotein reductase] = monacolin J acid + [oxidized NADPH-hemoprotein reductase] + H2O
   note: natural substrates, generic, protein
   ids: BRENDA BR51075
- unspecific monooxygenase (EC 1.14.14.1); docosahexaenoic acid omega-hydroxylase (EC 1.14.14.79): docosahexaenoate + [reduced NADPH-hemoprotein reductase] + O2 = 22-hydroxydocosahexaenoate + [oxidized NADPH-hemoprotein reductase] + H2O
   note: natural substrates, generic, protein
   ids: BRENDA BR51076
- beta-amyrin 28-monooxygenase (EC 1.14.14.126): beta-amyrin + O2 + [reduced NADPH-hemoprotein reductase] = erythrodiol + [oxidized NADPH-hemoprotein reductase] + H2O
   note: natural substrates, generic, protein
   ids: BRENDA BR51294
- beta-amyrin 28-monooxygenase (EC 1.14.14.126): erythrodiol + O2 + [reduced NADPH-hemoprotein reductase] = oleanolic aldehyde + [oxidized NADPH-hemoprotein reductase] + 2 H2O
   note: natural substrates, generic, protein
   ids: BRENDA BR51295
- beta-amyrin 28-monooxygenase (EC 1.14.14.126): oleanolic aldehyde + O2 + [reduced NADPH-hemoprotein reductase] = oleanolate + [oxidized NADPH-hemoprotein reductase] + H2O
   note: natural substrates, generic, protein
   ids: BRENDA BR51296
- methyl farnesoate epoxidase (EC 1.14.14.127): methyl (2E,6E)-farnesoate + [reduced NADPH-hemoprotein reductase] + O2 = juvenile hormone III + [oxidized NADPH-hemoprotein reductase] + H2O
   note: natural substrates
   ids: KEGG R08148; SABIO-RK 16016; BRENDA BR51298
- farnesoate epoxidase (EC 1.14.14.128): (2E,6E)-farnesoate + [reduced NADPH-hemoprotein reductase] + O2 = juvenile-hormone-III carboxylate + [oxidized NADPH-hemoprotein reductase] + H2O
   note: natural substrates, generic, protein
   ids: BRENDA BR51300
- long-chain acyl-CoA omega-monooxygenase (EC 1.14.14.129): linoleoyl-CoA + [reduced NADPH-hemoprotein reductase] + O2 = 18-hydroxylinoleoyl-CoA + [oxidized NADPH-hemoprotein reductase] + H2O
   note: natural substrates, generic, protein
   ids: BRENDA BR51356
- long-chain fatty acid omega-monooxygenase (EC 1.14.14.80): a long-chain fatty acid + [reduced NADPH-hemoprotein reductase] + O2 = an omega-hydroxy-long-chain fatty acid + [oxidized NADPH-hemoprotein reductase] + H2O
   note: natural substrates, generic, protein
   ids: BRENDA BR51357
- laurate 7-monooxygenase (EC 1.14.14.130): dodecanoate + [reduced NADPH-hemoprotein reductase] + O2 = 7-hydroxydodecanoate + [oxidized NADPH-hemoprotein reductase] + H2O
   note: natural substrates, generic, protein
   ids: BRENDA BR51494
- ipsdienol synthase (EC 1.14.14.31): myrcene + [reduced NADPH-hemoprotein reductase] + O2 = (R)-ipsdienol + [oxidized NADPH-hemoprotein reductase] + H2O
   note: natural substrates, generic, protein
   ids: BRENDA BR51495
- bursehernin 5'-monooxygenase (EC 1.14.14.131): (-)-bursehernin + [reduced NADPH-hemoprotein reductase] + O2 = (-)-5'-demethylyatein + [oxidized NADPH-hemoprotein reductase] + H2O
   note: natural substrates, generic, protein
   ids: BRENDA BR51573
- (-)-4'-demethyl-deoxypodophyllotoxin 4-hydroxylase (EC 1.14.14.132): (-)-4'-demethyldeoxypodophyllotoxin + [reduced NADPH-hemoprotein reductase] + O2 = (-)-4'-demethylepipodophyllotoxin + [oxidized NADPH-hemoprotein reductase] + H2O
   note: natural substrates, generic, protein
   ids: BRENDA BR51574
- tyrosine N-monooxygenase (EC 1.14.14.36); phenylalanine N-monooxygenase (EC 1.14.14.40): L-tyrosine + 2 O2 + 2 [reduced NADPH-hemoprotein reductase] = (E)-[4-hydroxyphenylacetaldehyde oxime] + 2 [oxidized NADPH-hemoprotein reductase] + CO2 + 3 H2O
   note: natural substrates, generic, protein
   ids: BRENDA BR51798
- 4-hydroxyphenylacetaldehyde oxime monooxygenase (EC 1.14.14.37): 4-hydroxyphenylacetonitrile + [reduced NADPH-hemoprotein reductase] + O2 = (S)-4-hydroxymandelonitrile + [oxidized NADPH-hemoprotein reductase] + H2O
   note: last step of three-step reaction (see R05728, R11442+R04306+R02708)   following after R04306; natural substrates, generic, protein
   ids: KEGG R02708; BRENDA BR51801
- (E)-2-methylbutanal oxime monooxygenase (EC 1.14.14.41): (E)-2-methylbutanal oxime + [reduced NADPH-hemoprotein reductase] + O2 = 2-hydroxy-2-methylbutanenitrile + [oxidized NADPH-hemoprotein reductase] + 2 H2O
   note: natural substrates, generic, protein
   ids: BRENDA BR51939
- (E)-2-methylbutanal oxime monooxygenase (EC 1.14.14.41): (Z)-2-methylbutanal oxime = 2-methylbutanenitrile + H2O
   note: natural substrates
   ids: BRENDA BR51941
- (E)-2-methylbutanal oxime monooxygenase (EC 1.14.14.41): 2-methylbutanenitrile + [reduced NADPH-hemoprotein reductase] + O2 = 2-hydroxy-2-methylbutanenitrile + [oxidized NADPH-hemoprotein reductase] + H2O
   note: natural substrates, generic, protein
   ids: BRENDA BR51942
- (E)-2-methylbutanal oxime monooxygenase (EC 1.14.14.41): (E)-2-methylpropanal oxime + [reduced NADPH-hemoprotein reductase] + O2 = 2-hydroxy-2-methylpropanenitrile + [oxidized NADPH-hemoprotein reductase] + 2 H2O
   note: natural substrates, generic, protein
   ids: BRENDA BR51943
- (E)-2-methylbutanal oxime monooxygenase (EC 1.14.14.41): 2-methylpropanenitrile + [reduced NADPH-hemoprotein reductase] + O2 = 2-hydroxy-2-methylpropanenitrile + [oxidized NADPH-hemoprotein reductase] + H2O
   note: natural substrates, generic, protein
   ids: BRENDA BR51946
- phenylalanine N-monooxygenase (EC 1.14.14.40); (methylsulfanyl)alkanaldoxime N-monooxygenase (EC 1.14.14.43); aromatic aldoxime N-monooxygenase (EC 1.14.14.45): an (E)-omega-(methylsulfanyl)alkanal oxime + [reduced NADPH-hemoprotein reductase] + glutathione + O2 = an S-[(1E)-1-(hydroxyimino)-omega-(methylsulfanyl)alkyl]-L-glutathione + [oxidized NADPH-hemoprotein reductase] + 2 H2O
   note: natural substrates, generic, protein
   ids: BRENDA BR51951,BS438185
- (methylsulfanyl)alkanaldoxime N-monooxygenase (EC 1.14.14.43): an (E)-omega-(methylsulfanyl)alkanal oxime + [reduced NADPH-hemoprotein reductase] + O2 = a 1-(methylsulfanyl)-4-aci-nitroalkane + [oxidized NADPH-hemoprotein reductase] + H2O
   note: natural substrates, generic, protein
   ids: BRENDA BR51952
- (methylsulfanyl)alkanaldoxime N-monooxygenase (EC 1.14.14.43): a 1-(methylsulfanyl)-4-aci-nitroalkane + glutathione = an S-[(1E)-1-(hydroxyimino)-omega-(methylsulfanyl)alkyl]-L-glutathione + H2O
   note: natural substrates, generic
   ids: BRENDA BR51953
- phenylacetaldehyde oxime monooxygenase (EC 1.14.14.44): (E)-phenylacetaldehyde oxime + [reduced NADPH-hemoprotein reductase] + O2 = (R)-mandelonitrile + [oxidized NADPH-hemoprotein reductase] + 2 H2O
   note: natural substrates, generic, protein
   ids: BRENDA BR52032
- phenylacetaldehyde oxime monooxygenase (EC 1.14.14.44); phenylacetonitrile alpha-monooxygenase (EC 1.14.14.77): phenylacetonitrile + [reduced NADPH-hemoprotein reductase] + O2 = (R)-mandelonitrile + [oxidized NADPH-hemoprotein reductase] + H2O
   note: natural substrates, generic, protein
   ids: BRENDA BR52035
- aromatic aldoxime N-monooxygenase (EC 1.14.14.45): (E)-indol-3-ylacetaldehyde oxime + [reduced NADPH-hemoprotein reductase] + glutathione + O2 = S-[(E)-N-hydroxy(indol-3-yl)acetimidoyl]-L-glutathione + [oxidized NADPH-hemoprotein reductase] + 2 H2O
   note: natural substrates, generic, protein
   ids: BRENDA BR52036
- aromatic aldoxime N-monooxygenase (EC 1.14.14.45): (E)-indol-3-ylacetaldehyde oxime + [reduced NADPH-hemoprotein reductase] + O2 = 1-(1H-indol-3-yl)-2-aci-nitroethane + [oxidized NADPH-hemoprotein reductase] + H2O
   note: natural substrates, generic, protein
   ids: BRENDA BR52037
- aromatic aldoxime N-monooxygenase (EC 1.14.14.45): (E)-phenylacetaldehyde oxime + [reduced NADPH-hemoprotein reductase] + glutathione + O2 = S-[(Z)-N-hydroxy(phenyl)acetimidoyl]-L-glutathione + [oxidized NADPH-hemoprotein reductase] + 2 H2O
   note: natural substrates, generic, protein
   ids: BRENDA BR52039
- (methylsulfanyl)alkanaldoxime N-monooxygenase (EC 1.14.14.43); aromatic aldoxime N-monooxygenase (EC 1.14.14.45): (E)-phenylacetaldehyde oxime + [reduced NADPH-hemoprotein reductase] + O2 = 1-aci-nitro-2-phenylethane + [oxidized NADPH-hemoprotein reductase] + H2O
   note: natural substrates, generic, protein
   ids: BRENDA BR52040
- jasmonoyl-L-amino acid 12-hydroxylase (EC 1.14.14.48): a jasmonoyl-L-amino acid + [reduced NADPH-hemoprotein reductase] + O2 = a 12-hydroxyjasmonoyl-L-amino acid + [oxidized NADPH-hemoprotein reductase] + H2O
   note: natural substrates, generic, protein
   ids: BRENDA BR52141
- 12-hydroxyjasmonoyl-L-amino acid 12-hydroxylase (EC 1.14.14.49): a 12-hydroxyjasmonoyl-L-amino acid + 2 [reduced NADPH-hemoprotein reductase] + 2 O2 = a 12-hydroxy-12-oxojasmonoyl-L-amino acid + 2 [oxidized NADPH-hemoprotein reductase] + 3 H2O
   note: natural substrates, generic, protein
   ids: BRENDA BR52142
- 12-hydroxyjasmonoyl-L-amino acid 12-hydroxylase (EC 1.14.14.49): a 12-hydroxyjasmonoyl-L-amino acid + [reduced NADPH-hemoprotein reductase] + O2 = a 12-oxojasmonoyl-L-amino acid + [oxidized NADPH-hemoprotein reductase] + 2 H2O
   note: natural substrates, generic, protein
   ids: BRENDA BR52143
- 12-hydroxyjasmonoyl-L-amino acid 12-hydroxylase (EC 1.14.14.49): a 12-oxojasmonoyl-L-amino acid + [reduced NADPH-hemoprotein reductase] + O2 = a 12-hydroxy-12-oxojasmonoyl-L-amino acid + [oxidized NADPH-hemoprotein reductase] + H2O
   note: natural substrates, generic, protein
   ids: BRENDA BR52144
- tabersonine 3-oxygenase (EC 1.14.14.50): 16-methoxytabersonine + [reduced NADPH-hemoprotein reductase] + O2 = (3R)-3-hydroxy-16-methoxy-1,2-didehydro-2,3-dihydrotabersonine + [oxidized NADPH-hemoprotein reductase] + H2O
   note: natural substrates, generic, protein
   ids: BRENDA BR52145
- tabersonine 3-oxygenase (EC 1.14.14.50): tabersonine + [reduced NADPH-hemoprotein reductase] + O2 = (3R)-3-hydroxy-1,2-didehydro-2,3-dihydrotabersonine + [oxidized NADPH-hemoprotein reductase] + H2O
   note: natural substrates, generic, protein
   ids: BRENDA BR52146
- trimethyltridecatetraene synthase (EC 1.14.14.58): (6E,10E)-geranyllinalool + [reduced NADPH-hemoprotein reductase] + O2 = (3E,7E)-4,8,12-trimethyltrideca-1,3,7,11-tetraene + [oxidized NADPH-hemoprotein reductase] + but-3-en-2-one + 2 H2O
   note: natural substrates, generic, protein
   ids: BRENDA BR52290
- trimethyltridecatetraene synthase (EC 1.14.14.58); dimethylnonatriene synthase (EC 1.14.14.59): (3S,6E)-nerolidol + [reduced NADPH-hemoprotein reductase] + O2 = (3E)-4,8-dimethylnona-1,3,7-triene + [oxidized NADPH-hemoprotein reductase] + but-3-en-2-one + 2 H2O
   note: natural substrates, generic, protein
   ids: BRENDA BR52291